Mechanosensitive Non-Coding RNAs in Osteogenesis of Mesenchymal Stem Cells
Mechanosensitive Non-Coding RNAs in Osteogenesis of Mesenchymal Stem Cells. Xiao Cen, et al. Cell Transplant. 2021 Jan-Dec;30:09636897211051382. PMC8504269, F2

Schematic representation of the mechanosensitive miRNAs affecting mTOR signaling pathway during the osteogenesis of MSCs.

Text mining of the figure suggests these Homo sapiens genes: RHOA, PDK1, RUNX2
